SynGO synapse annotation of Rps23
Organism: Mus musculus
Type: Gene Ontology causal activity model
Rationale: 14/5/2018 Pim rule: NAS_CPLX_1 rationale: Polyribosomes are present in dendritic spines (PMID:12165474, electron microscopy). RS21 is a generally accepted constituent of the ribosome. No functions of RS21 are known independent from the ribosomal complex. Inference to term 'ribosome (GO:0005840)' part_of 'postsynapse (GO:0098794)' is trivial. C_ref CC: PMID:12165474 (dendritic spine head) P_inf CC: SynGO ID #1640 P_inf CC additional: - Distler et al.(2014), PMID:25211037, Table S1, prep:synapse Complex membership: RS21 protein is a fixed member of the 40S ribosomal subunit complex. - Shown in crystal structure (PMID:28138070, see Fig.1, name: us12) - GO annotations to 'structural constituent of ribosome' (ISO and IEA). Experimental description: Briefly adult mouse brains (2-16 months, 20 animals, 10 g wet weight) were homogenized ... p. 915
Gene products: Rps23

Annotated activities:
1. activity of Rps23 [PMID 16452087]
   occurs in: ribosome (part of postsynapse) [PMID 16452087]